# nicotinate:NADP+ 6-oxidoreductase (hydroxylating)
KEGG reaction R01720

Equation:
Nicotinate + NADP+ + H2O <=> 6-Hydroxynicotinate + NADPH + H+

Compounds:
- H2O (C00001, H2O)
- NADPH (C00005, C21H30N7O17P3)
- NADP+ (C00006, C21H29N7O17P3)
- H+ (C00080, H)
- Nicotinate (C00253, C6H5NO2)
- 6-Hydroxynicotinate (C01020, C6H5NO3)

Substrate-product pairs:
- NADPH / NADP+ (RC00001)
- Nicotinate / 6-Hydroxynicotinate (RC00589)

Pathways:
- Nicotinate and nicotinamide metabolism (map00760)
- Metabolic pathways (map01100)
- Microbial metabolism in diverse environments (map01120)

Enzymes:
- nicotinate dehydrogenase (EC 1.17.1.5)

Orthologs:
- nicotinate dehydrogenase FAD-subunit (ndhF, K20445)
- nicotinate dehydrogenase small FeS subunit (ndhS, K20446)
- nicotinate dehydrogenase large molybdopterin subunit (ndhL, K20447)
- nicotinate dehydrogenase medium molybdopterin subunit (ndhM, K20448)

Cross-references:
- RHEA: 12239
